Quinuclidinyl Benzilate
Homo sapiens, Comparative Toxicogenomics Database, MeSH D011813

Quinuclidinyl Benzilate binds to protein:
- CHRM1, CHRM2, CHRM3, CHRM4, CHRM5 (PMID 10845706)

Interactions in context:
- Crotalid Venoms inhibits the reaction [Quinuclidinyl Benzilate binds to CHRM1 protein] (PMID 10845706)
- Quinuclidinyl Benzilate inhibits the reaction [brucine promotes the reaction [Acetylcholine results in increased activity of CHRM1 protein]] (PMID 10101037)
- WIN 51708 inhibits the reaction [Quinuclidinyl Benzilate binds to CHRM1 protein] (PMID 16709648)
- WIN 62577 inhibits the reaction [Quinuclidinyl Benzilate binds to CHRM1 protein] (PMID 16709648)
- Crotalid Venoms inhibits the reaction [Quinuclidinyl Benzilate binds to CHRM2 protein] (PMID 10845706)
- Crotalid Venoms inhibits the reaction [Quinuclidinyl Benzilate binds to CHRM3 protein] (PMID 10845706)
- Crotalid Venoms inhibits the reaction [Quinuclidinyl Benzilate binds to CHRM4 protein] (PMID 10845706)
- WIN 51708 inhibits the reaction [Quinuclidinyl Benzilate binds to CHRM4 protein] (PMID 16709648)
- [WIN 62577 co-treated with Quinuclidinyl Benzilate] inhibits the reaction [(4-(m-Chlorophenylcarbamoyloxy)-2-butynyl)trimethylammonium Chloride binds to CHRM4 protein] (PMID 16709648)
- [WIN 62577 co-treated with Quinuclidinyl Benzilate] inhibits the reaction [Acetylcholine binds to CHRM4 protein] (PMID 16709648)
- [WIN 62577 co-treated with Quinuclidinyl Benzilate] inhibits the reaction [Atropine binds to CHRM4 protein] (PMID 16709648)
- [WIN 62577 co-treated with Quinuclidinyl Benzilate] inhibits the reaction [xanomeline binds to CHRM4 protein] (PMID 16709648)
- WIN 62577 inhibits the reaction [Quinuclidinyl Benzilate binds to CHRM4 protein] (PMID 16709648)
- Crotalid Venoms inhibits the reaction [Quinuclidinyl Benzilate binds to CHRM5 protein] (PMID 10845706)
